MNXR147298: ATP:agmatine N4-phosphotransferase

Reaction: 2 H(+) + ADP + N(4)-phosphoagmatine = agmatine + ATP
Mass and charge balanced.
Compounds:
- H(+) (MNXM1; mnx:PROTON), H, charge 1, SMILES [H+]
- ADP (MNXM40333; chebi:456216), C10H12N5O10P2, charge -3, SMILES NC1=NC=NC2=C1N=CN2[C@@H]1O[C@H](COP(=O)([O-])OP(=O)([O-])[O-])[C@@H](O)[C@H]1O
- N(4)-phosphoagmatine (MNXM736648; chebi:58119), C5H14N4O3P, charge -1, SMILES NC(=[NH2+])NCCCCNP(=O)([O-])[O-]
- agmatine (MNXM328; chebi:58145), C5H16N4, charge 2, SMILES NC(=[NH2+])NCCCC[NH3+]
- ATP (MNXM3; chebi:30616), C10H12N5O13P3, charge -4, SMILES NC1=NC=NC2=C1N=CN2[C@@H]1O[C@H](COP(=O)([O-])OP(=O)([O-])OP(=O)([O-])[O-])[C@@H](O)[C@H]1O
EC numbers: 2.7.3.10 (agmatine kinase)

The same reaction in each source database:
- MetaCyc AGMATINE-KINASE-RXN: agmatine + ATP = 2 H+ + N4-phosphoagmatine + ADP
- Rhea 15953: agmatine + ATP = N(4)-phosphoagmatine + ADP + 2 H(+)
- ModelSEED rxn01030 (ATP:agmatine N4-phosphotransferase; ATP:agmatine 4-N-phosphotransferase; R01417; agmatine kinase; phosphagen phosphokinase): ATP + Agmatine = ADP + H+ + N4-Phosphoagmatine
